Caption: Schematic of the postulated mechanism of intracellular actions of adrenergic agonists. Alpha-adrenoceptor agonists (α-agonists) bind to α-receptors on vascular smooth muscle and induce smooth contraction and vasoconstriction, thus mimicking the effects of sympathetic adrenergic nerve activation to the blood vessels. The α-adrenergic receptor, activates a different regulatory G protein (Gq), which acts through the IP3 signal transduction pathway activates the release of calcium from the sarcoplasmic reticulum(SR) which by itself and through the calcium–calmodulin dependent protein kinases(CaMKII) influences cellular processes, which in vascular smooth muscle leads to vasoconstriction.
Paper: Shock – Classification and Pathophysiological Principles of Therapeutics. Olga N. Kislitsina, et al. Curr Cardiol Rev. 2019 May;15(2):102-113. PMC6520577, F3
Pathway figure: The postulated mechanism of intracellular actions of adrenergic agonists
